A lipid-related gene of Mus musculus (LIPID MAPS Proteome Database).

GO function: acyl-CoA hydrolase activity (TAS); succinyl-CoA hydrolase activity (IEA)
GO process: dicarboxylic acid catabolic process (IEA); long-chain fatty acid metabolic process (IEA); saturated monocarboxylic acid metabolic process (IEA); short-chain fatty acid metabolic process (IEA); succinyl-CoA metabolic process (IEA); unsaturated monocarboxylic acid metabolic process (IEA); very long-chain fatty acid metabolic process (IEA)
GO component: peroxisome (IEA)
Domains: Acyl-CoA thioester hydrolase/bile acid-CoA amino acid N-acetyltransferase; Acyl-CoA thioesterase, long chain; Alpha/Beta hydrolase fold; BAAT/Acyl-CoA thioester hydrolase C-terminal

This is Acot4, acyl-CoA thioesterase 4 (Mus musculus).